EC 3.1.1.96: D-aminoacyl-tRNA deacylase (part 1 of 2)

Reaction catalysed:
- a D-aminoacyl-tRNA + H2O = a tRNA + a D-alpha-amino acid + H(+)
- glycyl-tRNA(Ala) + H2O = tRNA(Ala) + glycine + H(+)
Other names: D-tyrosyl-tRNA(Tyr) aminoacylhydrolase; D-Tyr-tRNA(Tyr) deacylase
Comments:
- The enzyme, found in all domains of life, can cleave mischarged glycyl-tRNA(Ala).
- The enzyme from Escherichia coli can cleave D-tyrosyl-tRNA(Tyr), D-aspartyl-tRNA(Asp) and D-tryptophanyl-tRNA(Trp).
- Whereas the enzyme from the archaeon Pyrococcus abyssi is a zinc protein, the enzyme from Escherichia coli does not carry any zinc.
- Formerly EC 3.6.1.n1.
Class: Hydrolases (EC 3.-.-.-) > Acting on ester bonds (EC 3.1.-.-) > Carboxylic ester hydrolases (EC 3.1.1.-)
Rhea reactions: a D-aminoacyl-tRNA + H2O = a tRNA + a D-alpha-amino acid + H(+) (RHEA:13953); D-tyrosyl-tRNA(Tyr) + H2O = D-tyrosine + tRNA(Tyr) (RHEA:25347); glycyl-tRNA(Ala) + H2O = tRNA(Ala) + glycine + H(+) (RHEA:53744); D-phenylalanyl-tRNA(Phe) + H2O = tRNA(Phe) + D-phenylalanine + H(+) (RHEA:69791); D-aspartyl-tRNA(Asp) + H2O = tRNA(Asp) + D-aspartate + H(+) (RHEA:69795); D-tryptophanyl-tRNA(Trp) + H2O = tRNA(Trp) + D-tryptophan (RHEA:69799)
Cofactors recorded on its proteins: Zn(2+) (58), Co(2+) (1), Mn(2+) (1), Ni(2+) (1)

Swiss-Prot proteins (600 in 597 organisms):
- Acaryochloris marina (strain MBIC 11017): dtd (B0BZ98)
- Acetivibrio thermocellus (strain ATCC 27405 / DSM 1237 / JCM 9322 / NBRC 103400 / NCIMB 10682 / NRRL B-4536 / VPI 7372) (Clostridium thermocellum): dtd (A3DF46)
- Acidothermus cellulolyticus (strain ATCC 43068 / DSM 8971 / 11B): dtd (A0LQX9)
- Acidovorax ebreus (strain TPSY) (Diaphorobacter sp. (strain TPSY)): dtd (B9MCH0)
- Acidovorax sp. (strain JS42): dtd (A1WC42)
- Acinetobacter baumannii (strain AB0057): dtd (B7I245)
- Acinetobacter baumannii (strain AB307-0294): dtd (B7GUW9)
- Acinetobacter baumannii (strain ACICU): dtd (B2I1P4)
- Acinetobacter baumannii (strain ATCC 17978 / DSM 105126 / CIP 53.77 / LMG 1025 / NCDC KC755 / 5377): dtd (A3MA28)
- Acinetobacter baumannii (strain AYE): dtd (B0V9V8)
- Acinetobacter baumannii (strain SDF): dtd (B0VP57)
- Acinetobacter baylyi (strain ATCC 33305 / BD413 / ADP1): dtd (Q6F6W0)
- Actinobacillus pleuropneumoniae serotype 3 (strain JL03): dtd (B0BTX7)
- Actinobacillus pleuropneumoniae serotype 5b (strain L20): dtd (A3N3P1)
- Actinobacillus pleuropneumoniae serotype 7 (strain AP76): dtd (B3H319)
- Actinobacillus succinogenes (strain ATCC 55618 / DSM 22257 / CCUG 43843 / 130Z): dtd (A6VL72)
- Aeromonas hydrophila subsp. hydrophila (strain ATCC 7966 / DSM 30187 / BCRC 13018 / CCUG 14551 / JCM 1027 / KCTC 2358 / NCIMB 9240 / NCTC 8049): dtd (A0KEZ2)
- Aeropyrum pernix (strain ATCC 700893 / DSM 11879 / JCM 9820 / NBRC 100138 / K1): dtdA (Q9YBW7)
- Akkermansia muciniphila (strain ATCC BAA-835 / DSM 22959 / JCM 33894 / BCRC 81048 / CCUG 64013 / CIP 107961 / Muc): dtd (B2UQS5)
- Albidiferax ferrireducens (strain ATCC BAA-621 / DSM 15236 / T118) (Rhodoferax ferrireducens): dtd (Q220S3)
- Alcanivorax borkumensis (strain ATCC 700651 / DSM 11573 / NCIMB 13689 / SK2): dtd (Q0VM94)
- Aliivibrio fischeri (strain ATCC 700601 / ES114) (Vibrio fischeri): dtd (Q5E8Q0)
- Aliivibrio fischeri (strain MJ11) (Vibrio fischeri): dtd (B5FFD2)
- Aliivibrio salmonicida (strain LFI1238) (Vibrio salmonicida (strain LFI1238)): dtd (B6EGQ6)
- Alkalilimnicola ehrlichii (strain ATCC BAA-1101 / DSM 17681 / MLHE-1): dtd (Q0A5C9)
- Alkaliphilus metalliredigens (strain QYMF): dtd (A6TQP0)
- Alkaliphilus oremlandii (strain OhILAs) (Clostridium oremlandii (strain OhILAs)): dtd (A8MGN0)
- Alteromonas mediterranea (strain DSM 17117 / CIP 110805 / LMG 28347 / Deep ecotype): dtd (B4RYB0)
- Anaeromyxobacter dehalogenans (strain 2CP-C): dtd (Q2IMC5)
- Anoxybacillus flavithermus (strain DSM 21510 / WK1): dtd (B7GFP2)
- Aquifex aeolicus (strain VF5): dtd (O66742)
- Arabidopsis thaliana (Mouse-ear cress): GEK1 (Q9ZPQ3)
- Archaeoglobus fulgidus (strain ATCC 49558 / DSM 4304 / JCM 9628 / NBRC 100126 / VC-16): dtdA (O29630)
- Aromatoleum aromaticum (strain DSM 19018 / LMG 30748 / EbN1) (Azoarcus sp. (strain EbN1)): dtd (Q5P951)
- Azoarcus olearius: dtd (A1K1M2)
- Azobacteroides pseudotrichonymphae genomovar. CFP2: dtd (B6YS15)
- Azotobacter vinelandii (strain DJ / ATCC BAA-1303): dtd (C1DHT6)
- Bacillus amyloliquefaciens (Bacillus velezensis): dtd (A0A023W421)
- Bacillus anthracis: dtd (Q81LI3)
- Bacillus anthracis (strain A0248): dtd (C3P993)
- Bacillus anthracis (strain CDC 684 / NRRL 3495): dtd (C3L611)
- Bacillus cereus (strain 03BB102): dtd (C1ESV0)
- Bacillus cereus (strain AH187): dtd (B7HQG5)
- Bacillus cereus (strain AH820): dtd (B7JPZ2)
- Bacillus cereus (strain ATCC 10987 / NRS 248): dtd (Q730C6)
- Bacillus cereus (strain ATCC 14579 / DSM 31 / CCUG 7414 / JCM 2152 / NBRC 15305 / NCIMB 9373 / NCTC 2599 / NRRL B-3711): dtd (Q817X5)
- Bacillus cereus (strain B4264): dtd (B7HE40)
- Bacillus cereus (strain G9842): dtd (B7IIR8)
- Bacillus cereus (strain Q1): dtd (B9IYY0)
- Bacillus cereus (strain ZK / E33L): dtd (Q634D8)
- Bacillus cytotoxicus (strain DSM 22905 / CIP 110041 / 391-98 / NVH 391-98): dtd (A7GT88)
- Bacillus licheniformis (strain ATCC 14580 / DSM 13 / JCM 2505 / CCUG 7422 / NBRC 12200 / NCIMB 9375 / NCTC 10341 / NRRL NRS-1264 / Gibson 46): dtd (Q65GR0)
- Bacillus mycoides (strain KBAB4) (Bacillus weihenstephanensis): dtd (A9VIN2)
- Bacillus pumilus (strain SAFR-032): dtd (A8FFP8)
- Bacillus thuringiensis (strain Al Hakam): dtd (A0RJ14)
- Bacillus thuringiensis subsp. konkukian (strain 97-27): dtd (Q6HDC0)
- Bacillus velezensis (strain DSM 23117 / BGSC 10A6 / LMG 26770 / FZB42) (Bacillus amyloliquefaciens subsp. plantarum): dtd (A7Z754)
- Bacteroides fragilis (strain ATCC 25285 / DSM 2151 / CCUG 4856 / JCM 11019 / LMG 10263 / NCTC 9343 / Onslow / VPI 2553 / EN-2): dtd (Q5LIY8)
- Bacteroides fragilis (strain YCH46): dtd (Q650H8)
- Bacteroides thetaiotaomicron (strain ATCC 29148 / DSM 2079 / JCM 5827 / CCUG 10774 / NCTC 10582 / VPI-5482 / E50): dtd (Q8A2P0)
- Bdellovibrio bacteriovorus (strain ATCC 15356 / DSM 50701 / NCIMB 9529 / HD100): dtd (Q6MMK8)
- Beutenbergia cavernae (strain ATCC BAA-8 / DSM 12333 / CCUG 43141 / JCM 11478 / NBRC 16432 / NCIMB 13614 / HKI 0122): dtd (C5C226)
- Bifidobacterium adolescentis (strain ATCC 15703 / DSM 20083 / NCTC 11814 / E194a): dtd (A1A216)
- Bifidobacterium animalis subsp. lactis (strain AD011): dtd (B8DSS1)
- Bifidobacterium longum (strain DJO10A): dtd (B3DQN7)
- Bifidobacterium longum (strain NCC 2705): dtd (Q8G4Q2)
- Bifidobacterium longum subsp. infantis (strain ATCC 15697 / DSM 20088 / JCM 1222 / NCTC 11817 / S12): dtd (B7GQ87)
- Bos taurus (Bovine): DTD1 (Q2T9V8)
- Brevibacillus brevis (strain 47 / JCM 6285 / NBRC 100599): dtd (C0ZAQ1)
- Burkholderia ambifaria (strain ATCC BAA-244 / DSM 16087 / CCUG 44356 / LMG 19182 / AMMD) (Burkholderia cepacia (strain AMMD)): dtd (Q0BI86)
- Burkholderia ambifaria (strain MC40-6): dtd (B1YTD6)
- Burkholderia cenocepacia (strain ATCC BAA-245 / DSM 16553 / LMG 16656 / NCTC 13227 / J2315 / CF5610) (Burkholderia cepacia (strain J2315)): dtd (B4EET1)
- Burkholderia cenocepacia (strain HI2424): dtd (A0K4L0)
- Burkholderia lata (strain ATCC 17760 / DSM 23089 / LMG 22485 / NCIMB 9086 / R18194 / 383): dtd (Q39JJ5)
- Burkholderia mallei (strain ATCC 23344): dtd (Q62HB3)
- Burkholderia mallei (strain NCTC 10229): dtd (A2S590)
- Burkholderia mallei (strain NCTC 10247): dtd (A3MP68)
- Burkholderia mallei (strain SAVP1): dtd (A1V060)
- Burkholderia multivorans (strain ATCC 17616 / 249): dtd (A9AH76)
- Burkholderia orbicola (strain AU 1054): dtd (Q1BZ40)
- Burkholderia orbicola (strain MC0-3): dtd (B1JVU9)
- Burkholderia pseudomallei (strain 1710b): dtd (Q3JNS1)
- Burkholderia pseudomallei (strain K96243): dtd (Q63QX1)
- Burkholderia thailandensis (strain ATCC 700388 / DSM 13276 / CCUG 48851 / CIP 106301 / E264): dtd (Q2SZ60)
- Burkholderia vietnamiensis (strain G4 / LMG 22486) (Burkholderia cepacia (strain R1808)): dtd (A4JBK9)
- Caldanaerobacter subterraneus subsp. tengcongensis (strain DSM 15242 / JCM 11007 / NBRC 100824 / MB4) (Thermoanaerobacter tengcongensis): dtd (Q8RAL7)
- Caldicellulosiruptor bescii (strain ATCC BAA-1888 / DSM 6725 / KCTC 15123 / Z-1320) (Anaerocellum thermophilum): dtd (B9ML29)
- Caldicellulosiruptor saccharolyticus (strain ATCC 43494 / DSM 8903 / Tp8T 6331): dtd (A4XI81)
- Caldivirga maquilingensis (strain ATCC 700844 / DSM 13496 / JCM 10307 / IC-167): dtdA (A8MCV2)
- Candida glabrata (strain ATCC 2001 / BCRC 20586 / JCM 3761 / NBRC 0622 / NRRL Y-65 / CBS 138) (Yeast) (Nakaseomyces glabratus): DTD1 (Q6FT39)
- Carboxydothermus hydrogenoformans (strain ATCC BAA-161 / DSM 6008 / Z-2901): dtd (Q3A9Z9)
- Cellvibrio japonicus (strain Ueda107) (Pseudomonas fluorescens subsp. cellulosa): dtd (B3PHR3)
- Cenarchaeum symbiosum (strain A): dtdA (A0RUG0)
- Cereibacter sphaeroides (strain ATCC 17023 / DSM 158 / JCM 6121 / CCUG 31486 / LMG 2827 / NBRC 12203 / NCIMB 8253 / ATH 2.4.1.) (Rhodobacter sphaeroides): dtd (Q3J474)
- Cereibacter sphaeroides (strain ATCC 17029 / ATH 2.4.9) (Rhodobacter sphaeroides): dtd (A3PI75)
- Cereibacter sphaeroides (strain KD131 / KCTC 12085) (Rhodobacter sphaeroides): dtd (B9KPE1)
- Chlorobaculum parvum (strain DSM 263 / NCIMB 8327) (Chlorobium vibrioforme subsp. thiosulfatophilum): dtd (B3QL07)
- Chlorobaculum tepidum (strain ATCC 49652 / DSM 12025 / NBRC 103806 / TLS) (Chlorobium tepidum): dtd (Q8KBF6)
- Chlorobium limicola (strain DSM 245 / NBRC 103803 / 6330): dtd (B3EG59)
- Chlorobium phaeobacteroides (strain DSM 266 / SMG 266 / 2430): dtd (A1BI65)
- Chloroflexus aggregans (strain MD-66 / DSM 9485): dtd (B8G857)
- Chloroflexus aurantiacus (strain ATCC 29364 / DSM 637 / Y-400-fl): dtd (B9LIV8)
- Chloroflexus aurantiacus (strain ATCC 29366 / DSM 635 / J-10-fl): dtd (A9WE39)
- Chloroherpeton thalassium (strain ATCC 35110 / GB-78): dtd (B3QTV8)
- Christiangramia forsetii (strain DSM 17595 / CGMCC 1.15422 / KT0803) (Gramella forsetii): dtd (A0LY87)
- Chromobacterium violaceum (strain ATCC 12472 / DSM 30191 / JCM 1249 / CCUG 213 / NBRC 12614 / NCIMB 9131 / NCTC 9757 / MK): dtd (Q7NYM3)
- Chromohalobacter israelensis (strain ATCC BAA-138 / DSM 3043 / CIP 106854 / NCIMB 13768 / 1H11) (Chromohalobacter salexigens): dtd (Q1QSS9)
- Citrifermentans bemidjiense (strain ATCC BAA-1014 / DSM 16622 / JCM 12645 / Bem) (Geobacter bemidjiensis): dtd (B5EAS6)
- Citrobacter koseri (strain ATCC BAA-895 / CDC 4225-83 / SGSC4696): dtd (A8AL53)
- Clostridioides difficile (strain 630) (Peptoclostridium difficile): dtd (Q183H9)
- Clostridium acetobutylicum (strain ATCC 824 / DSM 792 / JCM 1419 / IAM 19013 / LMG 5710 / NBRC 13948 / NRRL B-527 / VKM B-1787 / 2291 / W): dtd (Q97GU2)
- Clostridium beijerinckii (strain ATCC 51743 / NCIMB 8052) (Clostridium acetobutylicum): dtd (A6LTN7)
- Clostridium botulinum (strain 657 / Type Ba4): dtd (C3KTC0)
- Clostridium botulinum (strain ATCC 19397 / Type A): dtd (A7FY07)
- Clostridium botulinum (strain Alaska E43 / Type E3): dtd (B2V347)
- Clostridium botulinum (strain Eklund 17B / Type B): dtd (B2TN01)
- Clostridium botulinum (strain Hall / ATCC 3502 / NCTC 13319 / Type A): dtd (A5I6D9)
- Clostridium botulinum (strain Kyoto / Type A2): dtd (C1FKE9)
- Clostridium botulinum (strain Langeland / NCTC 10281 / Type F): dtd (A7GHS6)
- Clostridium botulinum (strain Loch Maree / Type A3): dtd (B1L0A0)
- Clostridium botulinum (strain Okra / Type B1): dtd (B1IME1)
- Clostridium kluyveri (strain ATCC 8527 / DSM 555 / NBRC 12016 / NCIMB 10680 / K1): dtd (A5N1Z2)
- Clostridium novyi (strain NT): dtd (A0PZW6)
- Clostridium perfringens (strain 13 / Type A): dtd (Q8XJ24)
- Clostridium perfringens (strain ATCC 13124 / DSM 756 / JCM 1290 / NCIMB 6125 / NCTC 8237 / Type A): dtd (Q0TP24)
- Clostridium perfringens (strain SM101 / Type A): dtd (Q0SRP4)
- Clostridium tetani (strain Massachusetts / E88): dtd (Q892A9)
- Colwellia psychrerythraea (strain 34H / ATCC BAA-681) (Vibrio psychroerythus): dtd (Q489A4)
- Corynebacterium efficiens (strain DSM 44549 / YS-314 / AJ 12310 / JCM 11189 / NBRC 100395): dtd (Q8FPG8)
- Corynebacterium glutamicum (strain ATCC 13032 / DSM 20300 / JCM 1318 / BCRC 11384 / CCUG 27702 / LMG 3730 / NBRC 12168 / NCIMB 10025 / NRRL B-2784 / 534): dtd (Q8NP96)
- Corynebacterium glutamicum (strain R): dtd (A4QES6)
- Corynebacterium kroppenstedtii (strain DSM 44385 / JCM 11950 / CIP 105744 / CCUG 35717): dtd (C4LJ12)
- Corynebacterium urealyticum (strain ATCC 43042 / DSM 7109): dtd (B1VDF7)
- Cronobacter sakazakii (strain ATCC BAA-894) (Enterobacter sakazakii): dtd (A7MQD6)
- Cupriavidus metallidurans (strain ATCC 43123 / DSM 2839 / NBRC 102507 / CH34) (Ralstonia metallidurans): dtd (Q1LRC2)
- Cupriavidus necator (strain ATCC 17699 / DSM 428 / KCTC 22496 / NCIMB 10442 / H16 / Stanier 337) (Ralstonia eutropha): dtd (Q0KED0)
- Cupriavidus pinatubonensis (strain JMP 134 / LMG 1197) (Cupriavidus necator (strain JMP 134)): dtd (Q475S4)
- Cupriavidus taiwanensis (strain DSM 17343 / BCRC 17206 / CCUG 44338 / CIP 107171 / LMG 19424 / R1) (Ralstonia taiwanensis (strain LMG 19424)): dtd (B2AH66)
- Cutibacterium acnes (strain DSM 16379 / KPA171202) (Propionibacterium acnes): dtd (Q6AAW5)
- Cyanothece sp. (strain PCC 7425 / ATCC 29141): dtd (B8HUW5)
- Cytophaga hutchinsonii (strain ATCC 33406 / DSM 1761 / CIP 103989 / NBRC 15051 / NCIMB 9469 / D465): dtd (Q11RA1)
- Danio rerio (Zebrafish) (Brachydanio rerio): dtd1 (F1QGC8), dtd2 (Q68EL2)
- Dechloromonas aromatica (strain RCB): dtd (Q47K67)
- Dehalococcoides mccartyi (strain ATCC BAA-2100 / JCM 16839 / KCTC 5957 / BAV1): dtd (A5FSN9)
- Dehalococcoides mccartyi (strain ATCC BAA-2266 / KCTC 15142 / 195) (Dehalococcoides ethenogenes (strain 195)): dtd (Q3ZAH5)
- Dehalococcoides mccartyi (strain CBDB1): dtd (Q3ZWA4)
- Deinococcus deserti (strain DSM 17065 / CIP 109153 / LMG 22923 / VCD115): dtd (C1CUI9)
- Deinococcus geothermalis (strain DSM 11300 / CIP 105573 / AG-3a): dtd (Q1IY72)
- Deinococcus radiodurans (strain ATCC 13939 / DSM 20539 / JCM 16871 / CCUG 27074 / LMG 4051 / NBRC 15346 / NCIMB 9279 / VKM B-1422 / R1): dtd (Q9RVY1)
- Delftia acidovorans (strain DSM 14801 / SPH-1): dtd (A9BUE9)
- Desulfatibacillum aliphaticivorans: dtd (B8FHU4)
- Desulfitobacterium hafniense (strain DSM 10664 / DCB-2): dtd (B8FQT8)
- Desulfitobacterium hafniense (strain Y51): dtd (Q24UQ3)
- Desulforamulus reducens (strain ATCC BAA-1160 / DSM 100696 / MI-1) (Desulfotomaculum reducens): dtd (A4J2H0)
- Desulforudis audaxviator (strain MP104C): dtd (B1I337)
- Desulfosudis oleivorans (strain DSM 6200 / JCM 39069 / Hxd3) (Desulfococcus oleovorans): dtd (A8ZUJ9)
- Desulfotalea psychrophila (strain LSv54 / DSM 12343): dtd (Q6AS26)
- Desulfovibrio desulfuricans (strain ATCC 27774 / DSM 6949 / MB): dtd (B8J080)
- Desulfurococcus amylolyticus (strain DSM 18924 / JCM 16383 / VKM B-2413 / 1221n) (Desulfurococcus kamchatkensis): dtdA (B8D4Z8)
- Dichelobacter nodosus (strain VCS1703A): dtd (A5EVP7)
- Dictyoglomus thermophilum (strain ATCC 35947 / DSM 3960 / H-6-12): dtd (B5YDT2)
- Dictyoglomus turgidum (strain DSM 6724 / Z-1310): dtd (B8E1C2)
- Dictyostelium discoideum (Social amoeba): dtd (Q54EY1)
- Dinoroseobacter shibae (strain DSM 16493 / NCIMB 14021 / DFL 12): dtd (A8LJ36)
- Drosophila melanogaster (Fruit fly): Dtd (Q9VGP0)
- Ectopseudomonas mendocina (strain ymp) (Pseudomonas mendocina): dtd (A4XPL8)
- Edwardsiella ictaluri (strain 93-146): dtd (C5BC71)
- Enterobacter sp. (strain 638): dtd (A4WGB6)
- Enterococcus faecalis (strain ATCC 700802 / V583): dtd (Q833H9)
- Eremothecium gossypii (strain ATCC 10895 / CBS 109.51 / FGSC 9923 / NRRL Y-1056) (Yeast) (Ashbya gossypii): DTD1 (Q75E22)
- Erwinia tasmaniensis (strain DSM 17950 / CFBP 7177 / CIP 109463 / NCPPB 4357 / Et1/99): dtd (B2VFA6)
- Escherichia coli (strain 55989 / EAEC): dtd (B7L9D6)
- Escherichia coli (strain ATCC 8739 / DSM 1576 / NBRC 3972 / NCIMB 8545 / WDCM 00012 / Crooks): dtd (B1IVJ1)
- Escherichia coli (strain K12 / DH10B): dtd (B1XB55)
- Escherichia coli (strain K12 / MC4100 / BW2952): dtd (C5A055)
- Escherichia coli (strain K12): dtd (P0A6M4)
- Escherichia coli (strain SE11): dtd (B6I4M4)
- Escherichia coli (strain SMS-3-5 / SECEC): dtd (B1LMS1)
- Escherichia coli (strain UTI89 / UPEC): dtd (Q1R431)
- Escherichia coli O127:H6 (strain E2348/69 / EPEC): dtd (B7UNK4)
- Escherichia coli O139:H28 (strain E24377A / ETEC): dtd (A7ZU92)
- Escherichia coli O157:H7: dtd (P0A6M6)
- Escherichia coli O157:H7 (strain EC4115 / EHEC): dtd (B5YZ24)
- Escherichia coli O17:K52:H18 (strain UMN026 / ExPEC): dtd (B7NFI6)
- Escherichia coli O1:K1 / APEC: dtd (A1AI64)
- Escherichia coli O45:K1 (strain S88 / ExPEC): dtd (B7MI18)
- Escherichia coli O6:H1 (strain CFT073 / ATCC 700928 / UPEC): dtd (P0A6M5)
- Escherichia coli O6:K15:H31 (strain 536 / UPEC): dtd (Q0TAH5)
- Escherichia coli O7:K1 (strain IAI39 / ExPEC): dtd (B7NUY4)
- Escherichia coli O8 (strain IAI1): dtd (B7M686)
- Escherichia coli O81 (strain ED1a): dtd (B7N2M8)
- Escherichia coli O9:H4 (strain HS): dtd (A8A6Y8)
- Escherichia fergusonii (strain ATCC 35469 / DSM 13698 / CCUG 18766 / IAM 14443 / JCM 21226 / LMG 7866 / NBRC 102419 / NCTC 12128 / CDC 0568-73): dtd (B7LVG2)
- Exiguobacterium artemiae (strain DSM 17290 / CCUG 55495 / CIP 109462 / JCM 13490 / 255-15) (Exiguobacterium sibiricum): dtd (B1YJF9)
- Exiguobacterium sp. (strain ATCC BAA-1283 / AT1b): dtd (C4L533)
- Fervidobacterium nodosum (strain ATCC 35602 / DSM 5306 / Rt17-B1): dtd (A7HLZ9)
- Finegoldia magna (strain ATCC 29328 / DSM 20472 / WAL 2508) (Peptostreptococcus magnus): dtd (B0S1I7)
- Flavobacterium johnsoniae (strain ATCC 17061 / DSM 2064 / JCM 8514 / BCRC 14874 / CCUG 350202 / NBRC 14942 / NCIMB 11054 / UW101) (Cytophaga johnsonae): dtd (A5FMN0)
- Flavobacterium psychrophilum (strain ATCC 49511 / DSM 21280 / CIP 103535 / JIP02/86): dtd (A6GW89)
- Francisella philomiragia subsp. philomiragia (strain ATCC 25017 / CCUG 19701 / FSC 153 / O#319-036): dtd (B0TW90)
- Francisella tularensis subsp. holarctica (strain FTNF002-00 / FTA): dtd (A7N982)
- Francisella tularensis subsp. holarctica (strain LVS): dtd (Q2A5Z4)
- Francisella tularensis subsp. holarctica (strain OSU18): dtd (Q0BP79)
- Francisella tularensis subsp. novicida (strain ATCC 15482 / CCUG 33449 / U112): dtd (A0Q402)
- Francisella tularensis subsp. tularensis (strain WY96-3418): dtd (A4J0B0)
- Fusobacterium nucleatum subsp. nucleatum (strain ATCC 25586 / DSM 15643 / BCRC 10681 / CIP 101130 / JCM 8532 / KCTC 2640 / LMG 13131 / VPI 4355): dtd (Q8RGF0)
- Gallus gallus (Chicken): DTD2 (E1C762)
- Geobacillus kaustophilus (strain HTA426): dtd (Q5KWS4)
- Geobacillus sp. (strain WCH70): dtd (C5D512)
- Geobacillus thermodenitrificans (strain NG80-2): dtd (A4IR99)
- Geobacter metallireducens (strain ATCC 53774 / DSM 7210 / GS-15): dtd (Q39RA1)
- Geobacter sp. (strain M21): dtd (C6DYE1)
- Geobacter sulfurreducens (strain ATCC 51573 / DSM 12127 / PCA): dtd (Q74FT1)
- Geotalea daltonii (strain DSM 22248 / JCM 15807 / FRC-32) (Geobacter daltonii): dtd (B9M4M9)
- Geotalea uraniireducens (strain Rf4) (Geobacter uraniireducens): dtd (A5GC79)
- Glaesserella parasuis serovar 5 (strain SH0165) (Haemophilus parasuis): dtd (B8F6K3)
- Gloeothece citriformis (strain PCC 7424) (Cyanothece sp. (strain PCC 7424)): dtd (B7KKT8)
- Haemophilus ducreyi (strain 35000HP / ATCC 700724): dtd (Q7VN41)
- Haemophilus influenzae (strain 86-028NP): dtd (Q4QMP6)
- Haemophilus influenzae (strain ATCC 51907 / DSM 11121 / KW20 / Rd): dtd (P44814)
- Haemophilus influenzae (strain PittEE): dtd (A5UE61)
- Haemophilus influenzae (strain PittGG): dtd (A5UHF9)
- Hahella chejuensis (strain KCTC 2396): dtd (Q2SN53)
- Halalkalibacterium halodurans (strain ATCC BAA-125 / DSM 18197 / FERM 7344 / JCM 9153 / C-125) (Bacillus halodurans): dtd (Q9KDH0)
- Haloarcula marismortui (strain ATCC 43049 / DSM 3752 / JCM 8966 / VKM B-1809) (Halobacterium marismortui): dtdA (Q5V452)
- Halobacterium salinarum (strain ATCC 29341 / DSM 671 / R1): dtdA (B0R384)
- Halobacterium salinarum (strain ATCC 700922 / JCM 11081 / NRC-1) (Halobacterium halobium): dtdA (Q9HS70)
- Haloquadratum walsbyi (strain DSM 16790 / HBSQ001): dtdA (Q18KS1)
- Halorhodospira halophila (strain DSM 244 / SL1) (Ectothiorhodospira halophila (strain DSM 244 / SL1)): dtd (A1WW09)
- Halorubrum lacusprofundi (strain ATCC 49239 / DSM 5036 / JCM 8891 / ACAM 34): dtdA (B9LV23)
- Halothermothrix orenii (strain H 168 / OCM 544 / DSM 9562): dtd (B8CXE9)
- Heliobacterium modesticaldum (strain ATCC 51547 / Ice1): dtd (B0TF85)
- Herminiimonas arsenicoxydans: dtd (A4G1U1)
- Herpetosiphon aurantiacus (strain ATCC 23779 / DSM 785 / 114-95): dtd (A9B6D5)
- Histophilus somni (strain 129Pt) (Haemophilus somnus): dtd (Q0I2T9)
- Histophilus somni (strain 2336) (Haemophilus somnus): dtd (B0UTI6)
- Homo sapiens (Human): DTD1 (Q8TEA8), DTD2 (Q96FN9)
- Hydrogenovibrio crunogenus (strain DSM 25203 / XCL-2) (Thiomicrospira crunogena): dtd (Q31JB0)
- Hyperthermus butylicus (strain DSM 5456 / JCM 9403 / PLM1-5): dtdA (A2BKX3)
- Idiomarina loihiensis (strain ATCC BAA-735 / DSM 15497 / L2-TR): dtd (Q5QV32)
- Ignicoccus hospitalis (strain KIN4/I / DSM 18386 / JCM 14125): dtdA (A8ABM7)
- Jannaschia sp. (strain CCS1): dtd (Q28NX0)
- Janthinobacterium sp. (strain Marseille) (Minibacterium massiliensis): dtd (A6SUP6)
- Kineococcus radiotolerans (strain ATCC BAA-149 / DSM 14245 / SRS30216): dtd (A6W6D7)
- Klebsiella pneumoniae subsp. pneumoniae (strain ATCC 700721 / MGH 78578): dtd (A6TG77)
- Klebsiella variicola (strain 342) (Klebsiella pneumoniae): dtd (B5XZI4)
- Kluyveromyces lactis (strain ATCC 8585 / CBS 2359 / DSM 70799 / NBRC 1267 / NRRL Y-1140 / WM37) (Yeast) (Candida sphaerica): DTD1 (Q6CRI9)
- Kocuria rhizophila (strain ATCC 9341 / DSM 348 / NBRC 103217 / DC2201): dtd (B2GIA9)
- Korarchaeum cryptofilum (strain OPF8): dtdA (B1L7I3)
- Koribacter versatilis (strain Ellin345): dtd (Q1IHZ8)
- Kosmotoga olearia (strain ATCC BAA-1733 / DSM 21960 / TBF 19.5.1): dtd (C5CGW6)
- Lachnoclostridium phytofermentans (strain ATCC 700394 / DSM 18823 / ISDg) (Clostridium phytofermentans): dtd (A9KK74)
- Lachnospira eligens (strain ATCC 27750 / DSM 3376 / VPI C15-48 / C15-B4) (Eubacterium eligens): dtd (C4Z1C2)
- Lacticaseibacillus casei (strain BL23) (Lactobacillus casei): dtd (B3WEN3)
- Lacticaseibacillus paracasei (strain ATCC 334 / BCRC 17002 / CCUG 31169 / CIP 107868 / KCTC 3260 / NRRL B-441) (Lactobacillus paracasei): dtd (Q038Q9)
- Lactiplantibacillus plantarum (strain ATCC BAA-793 / NCIMB 8826 / WCFS1) (Lactobacillus plantarum): dtd (Q88VQ3)
- Lactobacillus acidophilus (strain ATCC 700396 / NCK56 / N2 / NCFM): dtd (Q5FKI6)
- Lactobacillus delbrueckii subsp. bulgaricus (strain ATCC 11842 / DSM 20081 / BCRC 10696 / JCM 1002 / NBRC 13953 / NCIMB 11778 / NCTC 12712 / WDCM 00102 / Lb 14): dtd (Q1GAH0)
- Lactobacillus delbrueckii subsp. bulgaricus (strain ATCC BAA-365 / Lb-18): dtd (Q04AV5)
- Lactobacillus gasseri (strain ATCC 33323 / DSM 20243 / BCRC 14619 / CIP 102991 / JCM 1131 / KCTC 3163 / NCIMB 11718 / NCTC 13722 / AM63): dtd (Q043X5)
- Lactobacillus helveticus (strain DPC 4571): dtd (A8YUZ8)
- Lactobacillus johnsonii (strain CNCM I-12250 / La1 / NCC 533): dtd (Q74IX3)
- Lactococcus lactis subsp. cremoris (strain MG1363): dtd (A2RHI6)
- Lactococcus lactis subsp. cremoris (strain SK11): dtd (Q033A2)
- Lactococcus lactis subsp. lactis (strain IL1403) (Streptococcus lactis): dtd (Q9CJ92)
- Laribacter hongkongensis (strain HLHK9): dtd (C1DAD5)
- Latilactobacillus sakei subsp. sakei (strain 23K) (Lactobacillus sakei subsp. sakei): dtd (Q38XN8)
- Legionella pneumophila (strain Corby): dtd (A5ID02)
- Legionella pneumophila (strain Lens): dtd (Q5WVK6)
- Legionella pneumophila (strain Paris): dtd (Q5X472)
- Legionella pneumophila subsp. pneumophila (strain Philadelphia 1 / ATCC 33152 / DSM 7513): dtd (Q5ZUF4)
- Leishmania major: dtd1 (Q4Q1E7)
- Leuconostoc citreum (strain KM20): dtd (B1MZI4)
- Leuconostoc mesenteroides subsp. mesenteroides (strain ATCC 8293 / DSM 20343 / BCRC 11652 / CCM 1803 / JCM 6124 / NCDO 523 / NBRC 100496 / NCIMB 8023 / NCTC 12954 / NRRL B-1118 / 37Y): dtd (Q03WG3)
- Levilactobacillus brevis (strain ATCC 367 / BCRC 12310 / CIP 105137 / JCM 1170 / LMG 11437 / NCIMB 947 / NCTC 947) (Lactobacillus brevis): dtd (Q03SF0)
- Ligilactobacillus salivarius (strain UCC118) (Lactobacillus salivarius): dtd (Q1WTX9)
- Limosilactobacillus fermentum (strain NBRC 3956 / LMG 18251) (Lactobacillus fermentum): dtd (B2GBW6)
- Limosilactobacillus reuteri (strain DSM 20016) (Lactobacillus reuteri): dtd (A5VJG2)
- Limosilactobacillus reuteri subsp. reuteri (strain JCM 1112) (Lactobacillus reuteri): dtd (B2G6X7)
- Listeria innocua serovar 6a (strain ATCC BAA-680 / CLIP 11262): dtd (Q92BJ1)
- Listeria monocytogenes serotype 4a (strain HCC23): dtd (B8DHM6)
- Listeria monocytogenes serotype 4b (strain CLIP80459): dtd (C1KVG9)
- Listeria monocytogenes serotype 4b (strain F2365): dtd (Q71ZE8)
- Listeria monocytogenes serovar 1/2a (strain ATCC BAA-679 / EGD-e): dtd (Q93RD9)
- Listeria welshimeri serovar 6b (strain ATCC 35897 / DSM 20650 / CCUG 15529 / CIP 8149 / NCTC 11857 / SLCC 5334 / V8): dtd (A0AIX1)
- Lysinibacillus sphaericus (strain C3-41): dtd (B1HV77)
- Macrococcoides caseolyticum (strain JCSC5402) (Macrococcus caseolyticus): dtd (B9E709)
